Candidate Homo sapiens genes, from OCR of the figure and alias matching: CD80, EOMES, SAV1, PRDM1

Caption: (A) In the initial stages of the primary response, stimulation of CD8+ T cells by antigen and interleukin-2 (IL-2) leads to transcription and translation of the components of the Hippo pathway as well as cytotoxic T-lymphocyte-associated protein 4 (CTLA-4), and its ligand, CD80. However, contact between antigen-specific cells is unlikely, and intra-nuclear Yes-associated protein (Yap) is maintained because the Hippo pathway is not activated. This circumstance enables Yap-dependent transcription to suppress a commitment to terminal differentiation, which may be mediated by the ‘memory’ associated transcription factor, Eomesodermin (EOMES). (B) As clonal expansion increases the frequency of activated antigen-specific T cells, contact between these cells is more likely to occur, leading to surface expression of CTLA-4 and its ligation by CD80, thereby triggering the Hippo signaling cascade. Ultimately, this activates the serine/threonine kinase, Large Tumor Suppressor Homolog (LATS), which phosphorylates Yap at 5 serine residues, one of which, pS112, leads to Yap being trapped in the cytosol, and another, pS382, causes its ubiquitinylation and proteasomal degradation. This loss of Yap is associated with the expression of PR domain containing 1, with ZNF domain (PRDM1) and terminal differentiation. SAV1, salvador homolog 1; MST, mammalian sterile-20-like kinases MOB, MOB kinase activator; TEAD, TEA domain family member.
Paper: Transcriptional regulation of effector and memory CD8+ T cell fates. James E. D. Thaventhiran, et al. Curr Opin Immunol. ;25(3):321-328. PMC3766771, Figure 2
Pathway figure: Transcriptional regulation of effector and memory CD8+ T cell fates
